Relations of Homo sapiens TMEM104 in Comparative Toxicogenomics Database, through Pathway Commons

TMEM104 is affected by 17beta-estradiol [PMID 31614463]; N(alpha)-methyl-L-tryptophan [PMID 31054353]; acrolein [PMID 32699268]; all-trans-retinoic acid [PMID 23724009, 33167477]; alpha-pinene [PMID 32699268]; benzo[a]pyrene [PMID 20064835, 26238291, 27901495]; benzo[a]pyrene diol epoxide I [PMID 26238291]; bisphenol A [PMID 25047013, 34585602]; dicrotophos [PMID 28302478]; iron dichloride [PMID 35984750]; lead(0) [PMID 28903495]; ozone [PMID 32699268]; paracetamol [PMID 22230336]; volatile organic compound [PMID 32699268].